TPD52L2 (tumor protein D52-like 2)
Signalling relations curated in SPIKE. Organism: Homo sapiens.

- Upstream: MIR122 inhibits (-) TPD52L2. Luciferase activity assay [Tsai 2009, PMID 19296470]
- Interacts with: IKBKE (Y2H) [PMID 17145710]; TPD52L3 (Y2H) [PMID 17145710]; TPD52 (Y2H) [PMID 17145710]; TPD52L1 (Y2H) [PMID 17145710]